Relations between molecules in a Homo sapiens pathway from INOH.
These relations were computed from reaction records, so a cited paper may support only one of the underlying steps. Where INOH names a whole class, such as kinases, every member is listed, tested or not.

- guanine is consumed under control of APRT; HPRT1 [PMID 1282899, 2738157, 3008106, 6300847, 6853490, 9132023 and 2 more].
- Each of 5-O-phosphono-alpha-D-ribofuranosyl diphosphate, guanosine 5'-monophosphate is consumed under control of APRT, HPRT1.
- Each of guanine, 5-O-phosphono-alpha-D-ribofuranosyl diphosphate is used to produce guanosine 5'-monophosphate.
- guanosine 5'-monophosphate is used to produce 5-O-phosphono-alpha-D-ribofuranosyl diphosphate, guanine.
- Each of APRT, HPRT1 controls production of 5-O-phosphono-alpha-D-ribofuranosyl diphosphate, guanine, guanosine 5'-monophosphate.
- Diphosphate reacts with guanosine 5'-monophosphate.
- guanine reacts with 5-O-phosphono-alpha-D-ribofuranosyl diphosphate.

Genes (2): APRT, HPRT1
Small molecules (4): 5-O-phosphono-alpha-D-ribofuranosyl diphosphate; Diphosphate; guanine; guanosine 5'-monophosphate

Pathway: GMP + Pyrophosphate = Guanine + D-5-Phospho-ribosyl 1-diphosphate ( Purine nucleotides and Nucleosides metabolism )